Gm23054 (MGI:MGI:5452831)
GO-CAM causal activity model. Organism: Mus musculus.

Annotated activities:
- Gm23054 acts causally upstream of or within response to bacterium [PMID 23012479]